MNXR175198: xenobiotic-transporting ATPase

Reaction: O-phosphoviomycin (MNXM1108260) [side 1] + H(+) (MNXM1) [side 2] + ADP (MNXM40333) [side 2] + phosphate (MNXM9) [side 2] = O-phosphoviomycin (MNXM1108260) [side 2] + ATP (MNXM3) [side 2] + H2O (WATER) [side 2]
Mass and charge balanced. Transport between compartments.
Compounds:
- O-phosphoviomycin (MNXM1108260; chebi:60080), C25H45N13O13P, charge 1, SMILES NC(=O)N/C=C1\NC(=O)[C@H](CO)NC(=O)[C@H](COP(=O)([O-])[O-])NC(=O)[C@@H](NC(=O)C[C@@H]([NH3+])CCC[NH3+])CNC(=O)[C@H]([C@H]2C[C@H](O)NC(=[NH2+])N2)NC1=O
- H(+) (MNXM1; mnx:PROTON), H, charge 1, SMILES [H+]
- ADP (MNXM40333; chebi:456216), C10H12N5O10P2, charge -3, SMILES NC1=NC=NC2=C1N=CN2[C@@H]1O[C@H](COP(=O)([O-])OP(=O)([O-])[O-])[C@@H](O)[C@H]1O
- phosphate (MNXM9; chebi:43474), HO4P, charge -2, SMILES [H]OP(=O)([O-])[O-]
- ATP (MNXM3; chebi:30616), C10H12N5O13P3, charge -4, SMILES NC1=NC=NC2=C1N=CN2[C@@H]1O[C@H](COP(=O)([O-])OP(=O)([O-])OP(=O)([O-])[O-])[C@@H](O)[C@H]1O
- H2O (WATER; mnx:WATER), H2O, charge 0, SMILES [H]O[H]
EC numbers: 3.6.3.44 (Transferred entry: 7.6.2.2)

The same reaction in each source database:
- ModelSEED rxn18896 (xenobiotic-transporting ATPase; 3.6.3.44-RXN.ce.metaexp.VIOMYCIN-P_VIOMYCIN-P; ATP phosphohydrolase (steroid-exporting); ATP phosphohydrolase (xenobiotic-exporting); MDR protein; P-glycoprotein; PDR protein; multidrug-resistance protein; pleiotropic-drug-resistance protein; steroid-transporting ATPase): H2O [inside] + ATP [inside] + O-Phosphoviomycin [inside] = ADP [inside] + Phosphate [inside] + H+ [inside] + O-Phosphoviomycin [outside]
